iron reduction and absorption

Organisms with evidence: Oryza sativa, Arabidopsis thaliana, Oryza
Source: PlantCyc 17.0

Steps:
1. 2 siderophore-bound Fe(III) + NADH => 2 siderophore-bound Fe(II) + NAD+ + H+ (EC 1.16.1.7; FERRIC-CHELATE-REDUCTASE-RXN)
   enzyme: ferric chelate reductase [Oryza], encoded by OsFRO2; evidence: PMID 16412081. Note: A cDNA clone encoding a putative ferric chelate reductase OsFRO2 was isolated from Oryza. Northern blot analysis showed that transcripts are expressed only in leaves of Fe-deficient rice plants. The reductase activity is beleived to be impaired based on imperfectly conserved cofactor-binding motifs.
   enzyme: ferric chelate reductase [Oryza], encoded by OsFRO1; evidence: PMID 16412081. Note: A cDNA clone encoding a putative ferric chelate reductase was isolated from Oryza. It has homology to Arabidopsis FRO1. Northern blot analysis revealed that transcripts are expressed in the leaves of Zn-, Cu- and Mn-deficient rice plants.
   enzyme: ferric-chelate reductase [Arabidopsis thaliana], encoded by FRD1 (AT1G01580), FRO5 (AT5G23990), AT1G01590, AT1G23020, AT5G23980, AT5G50160
   enzyme: ferric-chelate reductase [Arabidopsis thaliana], encoded by AT5G49740; evidence: PMID 16006655. Note: A cDNA clone encoding a ferric chelate reductase was isolated from Arabidopsis. The cDNA was recombinantly expressed in yeast and the transcript was shown to increase the iron reduction activity in yeast.
   enzyme: ferric chelate reductase [Arabidopsis thaliana], encoded by AT5G49740; evidence: PMID 16006655. Note: A cDNA clone encoding a ferric chelate reductase was isolated from Arabidopsis. The cDNA was recombinantly expressed in yeast and the transcript was shown to increase the iron reduction activity in yeast.
   enzyme: ferric chelate reductase [Chlamydomonas reinhardtii], encoded by FRE1 (CHLREDRAFT_205609); evidence: PMID 17932292, 17660359. Note: Ferrireductase TC:5.B.1.4.2, Putative ferric chelate reductase. FRE2 is regulated by iron deficiency. It is one of the most abundant plasma membrane.
2. a siderophore-bound Fe(II) + H+ => a siderophore + Fe2+ (RXN-14960; spontaneous)
3. 2 Fe2+ [out] => 2 Fe2+ [in] (TRANS-RXN-171)
   enzyme: iron regulated transporter [Arabidopsis thaliana], encoded by AT4G19690; evidence: PMID 12084823. Note: A cDNA clone encoding a transporter for high affinity metal uptake was isolated from iron starved roots of Arabidopsis. IRT1 knockout mutant of Arabidopsis is chlorotic and has severe growth defects. The IRT1 green fluroscent protein fusion gets transiently expressed in culture cells and localizes to plasma membrane.
   enzyme: iron regulated transporter [Arabidopsis thaliana], encoded by AT4G19680; evidence: PMID 11389759. Note: A cDNA clone encoding a root-periphery iron transporter was isolated from iron-deficient roots of Arabidopsis. This cDNA was recombinantly expressed in yeast and shown to be homologous to IRT1 but lacking its broad specificity, it exclusively transports iron and zinc.
   enzyme: iron regulated transporter [Oryza], encoded by OsIRT1; evidence: PMID 12096107. Note: A cDNA clone encoding a Fe(II) transporter gene was isolated from Fe-deficient roots of Oryza. The cDNA was homologous to Arabidopsis IRT1. The cDNA was recombinantly expressed in yeast and the cDNA reversed the defects of yeast iron-uptake mutant. The mRNA was expressed in roots and induced by iron and Cu-deficiency.

Genes (13): OsFRO2, OsFRO1, FRD1, FRO5, AT1G01590, AT1G23020, AT5G49740, FRE1, AT5G23980, AT5G50160, AT4G19690, AT4G19680, OsIRT1

Identifier: PWY-5934
Pathway class: Iron Metabolism
Linked pathways: Fe3+ -> 2'-deoxymugineic acid phytosiderophore biosynthesis
Expected taxonomic range: Magnoliopsida
References: PMID 19409111, 10067892, 11389759, 12084823, 17449639

Summary:
Iron deficiency effects all aspects of plant development especially photosynthesis, respiration, and growth processes. Though abundant in soil iron is frequently in an insoluble form and consequently plants have evolved several tightly regulated strategies to absorb this vital micronutrient. Chelation of Fe3+ by secreted molecules from the plant roots is one such strategy [PMID 17449639]. Under low Fe conditions an iron chelate reductase is induced wich reduce the Fe3+ to Fe2+. This is then taken into the plant by Fe-regulated transporters in the roots, this mechanism is wide spread in non graminaceous plants.
